# hsa-miR-133a-3p
Organism: Homo sapiens
Identifier: MIMAT0000427

Regulation collected from pathway and interaction resources:
1. MYOG (Myogenin) induces transcription of hsa-miR-133a-3p [TransmiR; PMID 22195016]